Organism: Campylobacter jejuni subsp. doylei (strain ATCC BAA-1458 / RM4099 / 269.97)

Member: 7-cyano-7-deazaguanine synthase, gene queC (JJD26997_0016), UniProt A7H1A8, EC 6.3.4.20
  7-carboxy-7-carbaguanine + NH4(+) + 2 ATP => 7-cyano-7-carbaguanine + 2 AMP + 2 diphosphate + 2 H(+) [RHEA:27982]
  7-carboxy-7-carbaguanine + ATP + H(+) => 7-carboxyadenylyl-7-carbaguanine + diphosphate [RHEA:85175]
  7-carboxyadenylyl-7-carbaguanine + NH4(+) => 7-amido-7-carbaguanine + AMP + 2 H(+) [RHEA:85179]
  7-amido-7-carbaguanine + ATP => 7-iminomethyladenylyl-7-carbaguanine + diphosphate [RHEA:85183]
  7-iminomethyladenylyl-7-carbaguanine => 7-cyano-7-carbaguanine + AMP + H(+) [RHEA:85187]
  Cofactors: Zn(2+)
  Function: Catalyzes the ATP-dependent conversion of 7-carboxy-7-deazaguanine (CDG) to 7-cyano-7-deazaguanine (preQ(0)).
  Evidence for the pathway: by sequence model

Pathway: 7-cyano-7-deazaguanine biosynthesis (purine metabolism) in Campylobacter jejuni subsp. doylei (strain ATCC BAA-1458 / RM4099 / 269.97).
